Automatic matches of the figure's words to Homo sapiens gene names (unchecked): TGFBI, CDK4, RUNX3, ARG1, MYC, SMAD2, SMAD4, TXN, TRAF6

Caption: Relationship between genes related to TGF-β signaling pathway and pathogenesis of oral cancers. The diagram outlines the relationship between genes related to the TGF-β signaling pathway and the pathogenesis of oral cancers, including OSCC, salivary adenoid systemic carcinoma, and KCOTs. Genes indicated in red might promote disease progression; genes indicated in blue might suppress disease progression
Paper: TGF-β Signaling in Progression of Oral Cancer. Yuanyuan Guo, et al. Int J Mol Sci. 2023 Jun;24(12). PMC10299206, F3
Pathway figure: Relationship between genes related to TGFB signaling pathway and pathogenesis of oral cancers
